A drug

[Properties]
Formula: C22H24N3O7S. Na
Exact mass: 497.1233
Mol weight: 497.50

[Efficacy]
Antibacterial, Cell wall biosynthesis inhibitor

[Targets]
penicillin binding protein

[Pathways of the targets]
Peptidoglycan biosynthesis (ko00550)

[Class]
Antibacterial
DG01710  beta-Lactam antibiotic
DG01713  Penicillin skeleton group
DG01458  Carbapenem

The drug described above: Ertapenem sodium (USAN)
KEGG drug D04049
Also called: Invanz (TN)

[Classification]
Anatomical Therapeutic Chemical (ATC) classification > J ANTIINFECTIVES FOR SYSTEMIC USE > J01 ANTIBACTERIALS FOR SYSTEMIC USE > J01D OTHER BETA-LACTAM ANTIBACTERIALS > J01DH Carbapenems > J01DH03 Ertapenem
USP drug classification > Antibacterials > Carbapenems > Ertapenem
Drug groups > Antibacterial > DG01710  beta-Lactam antibiotic > DG01713  Penicillin skeleton group > DG01458  Carbapenem > DG00592  Ertapenem
Drug classes > Antibacterial > DG01458  Carbapenem
Antimicrobials > Antibacterials > Cell wall biosynthesis inhibitor, beta-lactam > Carbapenem
New drug approvals in the USA [br08319.html] > New molecular entities and new therapeutic biological products
New drug approvals in the USA, Europe and Japan [br08328.html] > Approval dates by FDA, EMA and PMDA

[Comment]
ATC code: J01DH03
Chemical structure group: DG00592
Product (DG00592): D04049<US>

[Cross-references]
PubChem: 47206011
LigandBox: D04049
